INHBA
Type: protein
Organism: Homo sapiens
Identifier: P08476
Protein name: Inhibin beta A chain

Curated causal relations that act on it:
1. IRX1 (Iroquois-class homeodomain protein IRX-1) increases the expression of INHBA by transcriptional regulation (indirect).
  Evidence (PMID 20440264; Homo sapiens): We identified a number of target genes by global microarray analysis after IRX1 transfection combined with real-time PCR and chromatin immunoprecipitation assay.  Upregulation of PTGS2, ANPEP, KDR, UGT8, INHBA, ERMAP, RALGPS1 and SPON1 was confirmed.
2. FST (Follistatin) down-regulates the activity of INHBA by binding.
  Evidence (PMID 24627466; Mus musculus, skeletal muscle satellite cell): Follistatin (FST) is a member of the tissue growth factor β family and is a secreted glycoprotein that antagonizes many members of the family, including activin A, growth differentiation factor 11, and myostatin.  FST315-ΔHBS-Fc induced improvements in muscle repair after injury/atrophy by modulating the early inflammatory phase allowing for increased macrophage density, and Pax7-positive cells leading to an accelerated restoration of myofibers and muscle function.
  Evidence (PMID 22037168; Homo sapiens): Blocking activin action by pre-treatment with its binding protein, follistatin, modifies the inflammatory cytokine cascade, and reduces the severity of the subsequent inflammatory response and mortality